# pgaCD beta-glycosyltransferase complex
Organism: Escherichia coli K-12
Complex Portal accession: CPX-3743
Also called: poly-beta-1,6-N-acetyl-D-glucosamine synthase complex

Required for the synthesis of poly-beta-1,6-N-acetylglucosamine (poly‐GlcNAc), catalyzing the polymerization of single monomer units of UDP-N-acetylglucosamine to produce the linear homopolymer. Poly-GlcNAc is required for the formation of an extracellular polymeric matrix produced when cells switch to growth in surface-associated multicellular communities or biofilms. The activity of the complex is allosterically regulated by the secondary messenger bis-(3'-5')-cyclic dimeric GMP (c‐di‐GMP) which binds to both proteins, stabilizing and activating the complex.

Properties: c‐di‐GMP binding to both PgaC and PgaD induces a conformational change that causes the integration of the two transmembrane helices of PgaD into a core of transmembrane domains formed by PgaC. This converts the loosely associated complex into a stable, active and secretion-competent heterodimer by opening up a pore for poly-GlcNAc translocation across the cytoplasmic membrane.

Gene Ontology: plasma membrane (GO:0005886); acetylglucosaminyltransferase activity (GO:0008375); cell adhesion involved in biofilm formation (GO:0043708)

Components:
c-di-GMP (CHEBI:49537)
pgaD (Biofilm PGA synthesis protein PgaD, UniProt P69432)
pgaC (Poly-beta-1,6-N-acetyl-D-glucosamine synthase, UniProt P75905)

EC: 2.4.1
Evidence: physical interaction evidence used in manual assertion (ECO:0000353); intact:EBI-8873606